Organism: Homo sapiens
Source: CORUM
Cell line: neutrophils, G-CSF-stimulated
Purification: anti bait coimmunoprecipitation
Reference: PMID 8197119

Subunits (3):
- CSF3R (colony stimulating factor 3 receptor): Granulocyte colony-stimulating factor receptor
- LYN (LYN proto-oncogene, Src family tyrosine kinase): Tyrosine-protein kinase Lyn
- SYK (spleen associated tyrosine kinase): Tyrosine-protein kinase SYK

Complex: CSF3R-LYN-SYK complex
G-CSFR forms a three-component signaling complex with Lyn, a Src-related protein-tyrosine kinase (PTK), and Syk, a non-Src-related PTK. G-CSFR and Lyn appear to interact without ligand. Upon ligand binding, G-CSFR forms a dimer and Syk associates with the complex.
Synonyms: GCSFR-LYN-SYK complex
Functions: protein tyrosine kinase activity; cytokine receptor activity; cytokine-mediated signaling pathway; response to cytokine; granulocyte colony-stimulating factor signaling pathway; granulocyte colony-stimulating factor binding
